# Pyruvate formate-lyase 1-activating enzyme (pflA, b0902, UniProt P0A9N4); also called Formate-C-acetyltransferase-activating enzyme 1, PFL-activating enzyme 1

Organism: Escherichia coli K-12 MG1655
EC: 1.97.1.4
Location: Cytoplasm
General function: Involved in catalytic activity
Specific function: Activation of pyruvate formate-lyase 1 under anaerobic conditions by generation of an organic free radical, using S- adenosylmethionine and reduced flavodoxin as cosubstrates to produce 5'-deoxy-adenosine

## Metabolites
2-Ketobutyric acid; 5'-Deoxyadenosine; Acetyl-CoA; Coenzyme A; Formic acid; L-Methionine; Propionyl-CoA; Pyruvic acid; S-Adenosylmethionine

## Gene Ontology
Function: 4 iron, 4 sulfur cluster binding; binding; catalytic activity; iron-sulfur cluster binding; metal cluster binding; oxidoreductase activity; [formate-C-acetyltransferase]-activating enzyme activity
Process: cellular metabolic process; metabolic process; oxidation reduction; oxygen and reactive oxygen species metabolic process

## References
PMID 9278503, PMID 16738553, PMID 8905232, PMID 3053170